enoyl-[acyl-carrier-protein] reductase (NADPH) (3-hydroxy-3-methylglutaryl-CoA transporter, ?, UniProt Z0Z000)

Organism: not recorded

Function
3-hydroxy-3-methylglutaryl-CoA transporter is a predicted transporter localized to the mitochondria inner membrane that is theorized to import 3-hydroxy-3-methylglutaryl-CoA into the mitochondrial matrix from the cytosol.

Reactions catalysed
 trans-2-enoyl-[acyl-carrier protein] + NADPH + Hydrogen Ion => 2,3,4-saturated fatty acyl-[acp]  + NADP